Protein: Septin5 (septin 5)
Species: Rattus norvegicus
Database: PhosphoSitePlus regulatory sites
Protein type: Cell cycle regulation; Cytoskeletal; Hydrolase; Vesicle
UniProt: Q9JJM9

Modified sites with a known effect (2):
- S161 phosphorylation: HCCLYFIsPFGHGLR | domain Septin | function: molecular association, regulation | process: exocytosis, altered | protein binding: STX1A (disrupted) | PMID 18385322
- S327 phosphorylation: TQDSRMEsPIPILPL | function: molecular association, regulation | process: exocytosis, altered | protein binding: STX1A (disrupted) | PMID 18385322
